Drug: Rurioctocog alfa (genetical recombination) (JAN)
KEGG drug D05409
Also called: Advate (TN)

Efficacy:
Bleeding suppressant, Replenisher (coagulation factor)

Targets:
F8* [HSA_VAR:2157v1]

Pathways of the targets:
Complement and coagulation cascades (hsa04610)

Networks:
Coagulation cascade (nt06514)

Class:
Blood modifier agent
DG02016  Hemostatics
DG02014  Blood coagulation accelerant
DG02013  Blood coagulation factor

Classification:
Anatomical Therapeutic Chemical (ATC) classification > B BLOOD AND BLOOD FORMING ORGANS > B02 ANTIHEMORRHAGICS > B02B VITAMIN K AND OTHER HEMOSTATICS > B02BD Blood coagulation factors > B02BD02 Coagulation factor VIII
Therapeutic category of drugs in Japan > 6  Agents against pathologic organisms and parasites > 63  Biological preparations > 634  Human blood preparations > 6349  Others
Drug groups > Blood modifier agent > DG02016  Hemostatics > DG02014  Blood coagulation accelerant > DG02013  Blood coagulation factor > DG00170  Blood coagulation factor VIII
Target-based classification of drugs > Not elsewhere classified > Organismal systems > Complement and coagulation > F8* [HSA_VAR:2157v1]
New drug approvals in Japan [br08318.html] > Drugs with new active ingredients

Comment:
recombinant Factor VIII (BDDrFVIII)
Therapeutic category: 6349
ATC code: B02BD02
Chemical structure group: DG00170
Product (DG00170): D08798<JP> D05409<JP> D10227<JP> D10539<JP> D10758<JP> D10759<JP> D10760<JP> D10771<JP> D10818<JP> D10831<JP> D10842<JP> D12441<JP>

Cross-references:
PubChem: 17398296
